Reaction: PMF (MNXM01) [side 1] + Seryl-Cysteinyl-Arginine (MNXM744879) [side 1] = PMF (MNXM01) [side 2] + Seryl-Cysteinyl-Arginine (MNXM744879) [side 2]
Mass and charge balanced. Transport between compartments.
Compounds:
- PMF (MNXM01; mnx:PMF), H, charge 1, SMILES [H+]
- Seryl-Cysteinyl-Arginine (MNXM744879; biggM:sercysarg), C12H25N6O5S, charge 1, SMILES NC(=[NH2+])NCCC[C@@H](NC(=O)[C@H](CS)NC(=O)[C@H](N)CO)C(=O)O

The same reaction in each source database:
- BiGG: H+ [cytosol] + Seryl-Cysteinyl-Arginine [cytosol] = H+ [extracellular] + Seryl-Cysteinyl-Arginine [extracellular]
- VMH: h [extracellular] + Seryl-Cysteinyl-Arginine [extracellular] => h [cytosol] + Seryl-Cysteinyl-Arginine [cytosol]

Names: Transport of SerCysArg, Extracellular

Source identifiers: BiGG SERCYSARGt, VMH SERCYSARGt
MetaNetX MNXR162651
